calpain inhibitor III
Rattus norvegicus, Comparative Toxicogenomics Database, MeSH C058076

Interactions in context:
- calpain inhibitor III inhibits the reaction [Isoflurane results in increased cleavage of and affects the localization of AIFM1 protein] (PMID 29289695)
- calpain inhibitor III inhibits the reaction [Calcium results in increased activity of CAPN1 protein] (PMID 21985864)
- calpain inhibitor III inhibits the reaction [Carbon Tetrachloride results in increased expression of and results in increased activity of CAPN1 protein] (PMID 13678654)
- calpain inhibitor III inhibits the reaction [Isoflurane results in increased expression of CAPN1 protein] (PMID 29289695)
- calpain inhibitor III inhibits the reaction [Manganese results in increased activity of CAPN1 protein] (PMID 21985864)
- calpain inhibitor III inhibits the reaction [Isoflurane results in increased expression of CAPN2 protein] (PMID 29289695)
- calpain inhibitor III inhibits the reaction [Zymosan results in increased degradation of NEFL protein] (PMID 15275793)
- calpain inhibitor III inhibits the reaction [Manganese results in increased cleavage of SPTAN1 protein] (PMID 21985864)

Effects on cell and tissue processes:
- calpain inhibitor III inhibits the reaction [Manganese results in increased cell death], in Corpus Striatum (PMID 21985864)
- calpain inhibitor III inhibits the reaction [Isoflurane results in decreased plasma membrane organization], in Cerebral Cortex (PMID 29289695)
- calpain inhibitor III inhibits the reaction [Isoflurane results in increased positive regulation of protein import into nucleus], in Cerebral Cortex (PMID 29289695)
- calpain inhibitor III inhibits the reaction [[Isoflurane results in increased positive regulation of protein import into nucleus] which affects the localization of AIFM1 protein modified form], in Cerebral Cortex (PMID 29289695)
- calpain inhibitor III inhibits the reaction [Isoflurane results in increased positive regulation of release of cytochrome c from mitochondria], in Cerebral Cortex (PMID 29289695)
- calpain inhibitor III inhibits the reaction [Isoflurane results in decreased protein localization to mitochondrion], in Cerebral Cortex (PMID 29289695)
- calpain inhibitor III inhibits the reaction [[Isoflurane results in decreased protein localization to mitochondrion] which affects the localization of AIFM1 protein modified form], in Cerebral Cortex (PMID 29289695)
